# Cycloserine
KEGG compound C08057
Also called: D-Cycloserine

[Properties]
  Formula: C3H6N2O2
  Exact mass: 102.0429
  Mol weight: 102.09

[Reactions]
  O-Ureido-D-serine + ATP + H2O <=> Cycloserine + CO2 + Ammonia + ADP + Orthophosphate (R10470, EC 6.3.3.5)

[Pathways]
  Biosynthesis of various antibiotics (map00998)
  Metabolic pathways (map01100)
  Biosynthesis of secondary metabolites (map01110)

[Modules]
  Cycloserine biosynthesis, arginine/serine => cycloserine (M00785)

[Classification]
  Secondary metabolites in pathway maps [br08011.html] > Biosynthetic pathways and modules of secondary metabolites

[Comment]
  Same as: D00877

[Cross-references]
  CAS: 68-41-7
  PubChem: 10257
  PDB-CCD: 4AX[PDBj]
  NIKKAJI: J8.592H
